Tetrachlorodibenzodioxin
Fundulus heteroclitus, Comparative Toxicogenomics Database, MeSH D013749

Tetrachlorodibenzodioxin binds to protein:
- AHR1, AHR2 (PMID 10559277)

Tetrachlorodibenzodioxin results in increased expression of mRNA:
- AHRR (PMID 11742002)

Tetrachlorodibenzodioxin affects the expression of mRNA:
- CYP1A (PMID 15178023)

Tetrachlorodibenzodioxin results in increased activity of protein:
- CYP1A1 (PMID 11222875)

Interactions in context:
- 2-(1'H-indole-3'-carbonyl)thiazole-4-carboxylic acid methyl ester inhibits the reaction [Tetrachlorodibenzodioxin binds to AHR1 protein] (PMID 12409613)
- AHR1 gene SNP affects the susceptibility to Tetrachlorodibenzodioxin (PMID 15077014)
- AHRR protein inhibits the reaction [Tetrachlorodibenzodioxin results in increased activity of AHR1 protein] (PMID 11742002)
- Tetrachlorodibenzodioxin binds to and results in increased activity of AHR1 protein SNP (PMID 15077014)
- 2-(1'H-indole-3'-carbonyl)thiazole-4-carboxylic acid methyl ester inhibits the reaction [Tetrachlorodibenzodioxin binds to AHR2 protein] (PMID 12409613)
- AHRR protein inhibits the reaction [Tetrachlorodibenzodioxin results in increased activity of AHR2 protein] (PMID 11742002)
